BRCA1-BARD1-POLR2A complex

Organism: Homo sapiens

Subunits:
BRCA1-associated RING domain protein 1 (BARD1, UniProt Q99728), EC 6.3.2.-. Probable E3 ubiquitin-protein ligase. The BRCA1-BARD1 heterodimer specifically mediates the formation of 'Lys-6'-linked polyubiquitin chains and coordinates a diverse range of cellular pathways such as DNA damage repair, ubiquitination and transcriptional regulation to maintain genomic stability. Plays a central role in the control of the cell cycle in response to DNA damage. Acts by mediating ubiquitin E3 ligase activity that is required for its tumor suppressor function. Also forms a heterodimer with CSTF1/CSTF-50 to modulate mRNA processing and RNAP II stability by inhibiting pre-mRNA 3' cleavage.
Breast cancer type 1 susceptibility protein (BRCA1, UniProt P38398), EC 6.3.2.-. E3 ubiquitin-protein ligase that specifically mediates the formation of 'Lys-6'-linked polyubiquitin chains and plays a central role in DNA repair by facilitating cellular responses to DNA damage. It is unclear whether it also mediates the formation of other types of polyubiquitin chains. The E3 ubiquitin-protein ligase activity is required for its tumor suppressor function. The BRCA1-BARD1 heterodimer coordinates a diverse range of cellular pathways such as DNA damage repair, ubiquitination and transcriptional regulation to maintain genomic stability. Regulates centrosomal microtubule nucleation. Required for normal cell cycle progression from G2 to mitosis. Required for appropriate cell cycle arrests after ionizing irradiation in both the S-phase and the G2 phase of the cell cycle. Involved in transcriptional regulation of P21 in response to DNA damage. Required for FANCD2 targeting to sites of DNA damage. May function as a transcriptional regulator. Inhibits lipid synthesis by binding to inactive phosphorylated ACACA and preventing its dephosphorylation. Contributes to homologous recombination repair (HRR) via its direct interaction with PALB2, fine-tunes recombinational repair partly through its modulatory role in the PALB2-dependent loading of BRCA2-RAD51 repair machinery at DNA breaks. Component of the BRCA1-RBBP8 complex which regulates CHEK1 activation and controls cell cycle G2/M checkpoints on DNA damage via BRCA1-mediated ubiquitination of RBBP8.
DNA-directed RNA polymerase II subunit RPB1 (POLR2A, UniProt P24928), EC 2.7.7.6; 2.7.7.48. DNA-dependent RNA polymerase catalyzes the transcription of DNA into RNA using the four ribonucleoside triphosphates as substrates. Largest and catalytic component of RNA polymerase II which synthesizes mRNA precursors and many functional non-coding RNAs. Forms the polymerase active center together with the second largest subunit. Pol II is the central component of the basal RNA polymerase II transcription machinery. It is composed of mobile elements that move relative to each other. RPB1 is part of the core element with the central large cleft, the clamp element that moves to open and close the cleft and the jaws that are thought to grab the incoming DNA template. At the start of transcription, a single stranded DNA template strand of the promoter is positioned within the central active site cleft of Pol II. A bridging helix emanates from RPB1 and crosses the cleft near the catalytic site and is thought to promote translocation of Pol II by acting as a ratchet that moves the RNA-DNA hybrid through the active site by switching from straight to bent conformations at each step of nucleotide addition. During transcription elongation, Pol II moves on the template as the transcript elongates. Elongation is influenced by the phosphorylation status of the C-terminal domain (CTD) of Pol II largest subunit (RPB1), which serves as a platform for assembly of factors that regulate transcription initiation, elongation, termination and mRNA processing. Acts as a RNA-dependent RNA polymerase when associated with small delta antigen of Hepatitis delta virus, acting both as a replicate and transcriptase for the viral RNA circular genome.